Schematic depiction of the possible role of HGF/c-MET pathway in pancreatic cancer
Targeting HGF/c-MET Axis in Pancreatic Cancer. Srinivasa P. Pothula, et al. Int J Mol Sci. 2020 Dec;21(23):9170. PMC7730415, F3

Schematic depiction of the possible role of HGF/c-MET pathway in pancreatic cancer. HGF secreted by PSCs in a precursor form is activated by proteolytic cleavage, mediated by proteases such as urokinase plasminogen activator (uPA). Upon binding of HGF to its receptor c-MET, downstream intracellular signalling cascades are activated which regulate cancer cell functions that influence tumour progression. This binding also increases production of uPA by cancer cells that further activates HGF from PSCs, thus forming a feed-forward loop. Adapted from Pothula et al. [].

Candidate Homo sapiens genes, from OCR of the figure and alias matching: HGF, MAPK14, MAPK3, MAPK8, MAPK11, MAPK13, MAPK12, MAPK1, MAPK9, MAPK10, MAK, PIK3CA, PIK3CG, PIK3R3, PIK3R4, PIK3CB, PIK3CD, PIK3R5, PIK3R6, STAT3
